Pathway figure: HSV-1 evasion mechanisms to downregulate the host innate immune response
Paper: Herpes Simplex Virus Type 1 Interactions with the Interferon System. Kevin Danastas, et al. Int J Mol Sci. 2020 Jul;21(14):5150. PMC7404291, F4
Candidate Homo sapiens genes, from OCR of the figure and alias matching: MYD88, TYK2, JAK1, TRAF6, CGAS, STAT1, MAVS, TRAF3, IRF7, IRF3, STAT2, IRF9, TLR2

Caption: HSV-1 evasion mechanisms to downregulate the host innate immune response. Multiple steps in the downstream signaling pathways following PRR activation are targeted by HSV-1 proteins to limit detection by the innate immune system. HSV-1 can directly inhibit the DNA sensors cGAS and IFI16, and the RNA sensors TLR3, RIG-I and MDA5 as well the accumulation of viral DNA in the cytoplasm. HSV-1 also inhibits downstream signaling molecules including MyD88, TRAF3, TRAF6, I-κBα, STING, and TBK-1 to prevent the nuclear translocation of IRF3/7 and NF-κB, preventing IFN and cytokine production. HSV-1 also inhibits IRF3/7 and NF-κB directly. HSV-1 has also evolved to inhibit the IFN signaling pathway directly, inhibiting JAK1 phosphorylation as well as STAT1 phosphorylation and its translocation to the nucleus, downregulating ISG production. Solid lines represent downstream activation, dashed lines represent translocation.
